Curated chemical-gene interactions, Comparative Toxicogenomics Database
Organism: Mus musculus

The compound results in increased expression of mRNA:
- Abcc2, Abcg5, Abcg8, Nr5a2, Slc10a1 (PMID 24657338)

The compound results in decreased expression of mRNA:
- Npc1l1, Slc10a2, Slc51b (PMID 24657338)

Compound: Aztreonam (MeSH D001398)
